Regulon: MetR regulon
Species: Methylobacillus flagellatus KT
Database: RegPrecise 3
Biological process: Methionine biosynthesis
Effector: Homocysteine
Regulator family: LysR
Regulator locus tag: Mfla_2570
Regulog: MetR - Various betaproteobacteria
Regulator type: Transcription factor
Regulation mode: repressor (activator)
Size: 2 genes in 2 operons
Method: comparative genomics reconstruction; positions are relative to the first gene's start codon

Regulated operons:
Operon metE
  Site: ATGAATTTAATTCAT at -92 (score 5.8)
  metE (Mfla_2571): 5-methyltetrahydropteroyltriglutamate--homocysteine methyltransferase (EC 2.1.1.14)
Operon metR
  Site: ATGAATTAAATTCAT at -19 (score 5.8)
  metR (Mfla_2570): Homocysteine-responsive transcriptional regulator of methionine metabolism, LysR family
